Drug group: NAT substrate
KEGG drug group DG02928

## Class
  Metabolizing enzyme substrate

## Members
  Procainamide
  D08421  Procainamide (INN)
  D00477  Procainamide hydrochloride (JP19/USP)  <JP/US>
  Hydralazine
  D08044  Hydralazine (INN)
  D01302  Hydralazine hydrochloride (JP19/USP)  <JP/US>
  D04458  Hydralazine polistirex (USAN)
  Amifampridine
  D10228  Amifampridine (USAN/INN)
  D10689  Amifampridine phosphate (JAN/USAN)  <JP/US>
  D01146  Iguratimod (JAN/INN)  <JP>
